Organism: Salmonella paratyphi A (strain AKU_12601)

Sub-pathway: lipid IV(A) from (3R)-3-hydroxytetradecanoyl-[acyl-carrier-protein] and UDP-N-acetyl-alpha-D-glucosamine
Step 1 of 6: Acyl-[acyl-carrier-protein]--UDP-N-acetylglucosamine O-acyltransferase, gene lpxA (SSPA0227), UniProt B5BAN8, EC 2.3.1.129
  a (3R)-hydroxyacyl-[ACP] + UDP-N-acetyl-alpha-D-glucosamine = a UDP-3-O-[(3R)-3-hydroxyacyl]-N-acetyl-alpha-D-glucosamine + holo-[ACP] [RHEA:67812]
  Location: Cytoplasm
  Evidence for the pathway: by sequence model
Step 2 of 6: UDP-3-O-acyl-N-acetylglucosamine deacetylase, gene lpxC (SSPA0132), UniProt B5BLC8, EC 3.5.1.108
  a UDP-3-O-[(3R)-3-hydroxyacyl]-N-acetyl-alpha-D-glucosamine + H2O = a UDP-3-O-[(3R)-3-hydroxyacyl]-alpha-D-glucosamine + acetate [RHEA:67816]
  Cofactors: Zn(2+)
  Evidence for the pathway: by sequence model
Step 4 of 6: UDP-2,3-diacylglucosamine hydrolase, gene lpxH (SSPA2034), UniProt B5BD00, EC 3.6.1.54
  UDP-2-N,3-O-bis[(3R)-3-hydroxytetradecanoyl]-alpha-D-glucosamine + H2O = 2-N,3-O-bis[(3R)-3-hydroxytetradecanoyl]-alpha-D-glucosaminyl 1-phosphate + UMP + 2 H(+) [RHEA:25213]
  Cofactors: Mn(2+)
  Location: Cell inner membrane; Peripheral membrane protein; Cytoplasmic side
  Evidence for the pathway: by sequence model
Step 5 of 6: Lipid-A-disaccharide synthase, gene lpxB (SSPA0228), UniProt B5BAN9, EC 2.4.1.182
  2-N,3-O-bis[(3R)-3-hydroxytetradecanoyl]-alpha-D-glucosaminyl 1-phosphate + UDP-2-N,3-O-bis[(3R)-3-hydroxytetradecanoyl]-alpha-D-glucosamine = lipid A disaccharide (E. coli) + UDP + H(+) [RHEA:22668]
  a lipid X + a UDP-2-N,3-O-bis[(3R)-3-hydroxyacyl]-alpha-D-glucosamine = a lipid A disaccharide + UDP + H(+) [RHEA:67828]
  Function: Condensation of UDP-2,3-diacylglucosamine and 2,3-diacylglucosamine-1-phosphate to form lipid A disaccharide, a precursor of lipid A, a phosphorylated glycolipid that anchors the lipopolysaccharide to the outer membrane of the cell.
  Evidence for the pathway: by sequence model
Step 6 of 6: Tetraacyldisaccharide 4'-kinase, gene lpxK (SSPA1686), UniProt B5BBP3, EC 2.7.1.130
  a lipid A disaccharide + ATP = a lipid IVA + ADP + H(+) [RHEA:67840]
  Function: Transfers the gamma-phosphate of ATP to the 4'-position of a tetraacyldisaccharide 1-phosphate intermediate (termed DS-1-P) to form tetraacyldisaccharide 1,4'-bis-phosphate (lipid IVA).
  Evidence for the pathway: by sequence model

Pathway: lipid IV(A) biosynthesis (glycolipid biosynthesis) in Salmonella paratyphi A (strain AKU_12601).
